Emerging Roles of lncRNAs Regulating RNA-Mediated Type-I Interferon Signaling Pathway
Emerging Roles of lncRNAs Regulating RNA-Mediated Type-I Interferon Signaling Pathway. Xiaoxin Ji, et al. Front Immunol. 2022;13:811122. PMC8914027, F6

LncRNAs regulates IFN and ISG transcription. IFN signals through binding to the receptors and activation of downstream JAK-STAT cascades. LncRNA RP11-2B6.2, linc00513, and lnc13 enhance JAK-STAT activities. LncRNA IVRPIE, IRF1-AS, and lncRNA#32 enhance IFN and ISG transcription. Lnc641, PVT1, lncRNA625, and LUCAT1 downregulate JAK-STAT activity. LncRNA TSPOAP1-AS1, NRAV, and lncRNA-CMPK2 decrease IFN and ISG transcription. Five-sided star represents phosphorylation modification. LncRNA in blue represents negative regulators; lncRNA in red is positive regulators for IFN signaling.

Automatic matches of the figure's words to Homo sapiens gene names (unchecked): LINC00513, NRAV, HNRNPU, IRF9, ILF3, IRF1, TYK2, DHX9, JAK1, JAK2, ATF2, PCBP2, NRIR
Automatic matches of the figure's words to Mus musculus gene names (unchecked): Hnrnpu, Stat2, Irf9, Ilf3, Irf1, Stat1, Tyk2, Dhx9, Jak1, Jak2, Atf2, Pcbp2
